Biotin biosynthesis in Saccharomyces cerevisiae (strain ATCC 204508 / S288c) (Baker's yeast)

Class: Cofactor biosynthesis

Sub-pathway: 7,8-diaminononanoate from 8-amino-7-oxononanoate (SAM route)
Step 1 of 1: Adenosylmethionine-8-amino-7-oxononanoate aminotransferase, gene BIO3 (YNR058W), UniProt P50277, EC 2.6.1.62
  (8S)-8-amino-7-oxononanoate + S-adenosyl-L-methionine = S-adenosyl-4-methylsulfanyl-2-oxobutanoate + (7R,8S)-7,8-diammoniononanoate [RHEA:16861] PMID:10333520
  Cofactors: pyridoxal 5'-phosphate
  Function: Catalyzes the transfer of the alpha-amino group from S-adenosyl-L-methionine (SAM) to 7-keto-8-aminopelargonic acid (KAPA) to form 7,8-diaminopelargonic acid (DAPA) (PubMed:10333520). It is the only aminotransferase known to utilize SAM as an amino donor (PubMed:10333520).
  Evidence for the pathway: curator inference (PMID:10333520)

Sub-pathway: biotin from 7,8-diaminononanoate
Step 1 of 2: Dethiobiotin synthetase, gene BIO4 (YNR057C), UniProt P53630, EC 6.3.3.3
  (7R,8S)-7,8-diammoniononanoate + CO2 + ATP = (4R,5S)-dethiobiotin + ADP + phosphate + 3 H(+) [RHEA:15805] PMID:10333520
  Cofactors: Mg(2+)
  Function: Dethiobiotin synthetase involved in the biotin biosynthesis pathway.
  Evidence for the pathway: curator inference (PMID:10333520)
Step 2 of 2: Biotin synthase, mitochondrial, gene BIO2 (YGR286C), UniProt P32451, EC 2.8.1.6
  (4R,5S)-dethiobiotin + (sulfur carrier)-SH + 2 reduced [2Fe-2S]-[ferredoxin] + 2 S-adenosyl-L-methionine = (sulfur carrier)-H + biotin + 2 5'-deoxyadenosine + 2 L-methionine + 2 oxidized [2Fe-2S]-[ferredoxin] [RHEA:22060]
  Cofactors: [4Fe-4S] cluster, [2Fe-2S] cluster
  Location: Mitochondrion
